MNXR193857: reaction in the MetaNetX namespace

Reaction: 2 H(+) (MNXM1) + 2 arsanilate(1-) (MNXM42633) = 2 4-aminophenylarsonous acid (MNXM66190) + O2 (MNXM735438)
Mass and charge balanced.
Compounds:
- H(+) (MNXM1; mnx:PROTON), H, charge 1, SMILES [H+]
- arsanilate(1-) (MNXM42633; chebi:36048), C6H7AsNO3, charge -1, SMILES NC1=CC=C([As](=O)([O-])O)C=C1
- 4-aminophenylarsonous acid (MNXM66190; chebi:50022), C6H8AsNO2, charge 0, SMILES NC1=CC=C([As](O)O)C=C1
- O2 (MNXM735438; chebi:15379), O2, charge 0, SMILES O=O

The same reaction in each source database:
- MetaCyc RXN-22368: 2 (4-aminophenyl)arsonous acid + dioxygen => 2 arsanilate + 2 H+
